N,N'-monomethylenebis(pyridiniumaldoxime)
Oryctolagus cuniculus, Comparative Toxicogenomics Database, MeSH C005514

N,N'-monomethylenebis(pyridiniumaldoxime) results in decreased activity of protein:
- ACHE (PMID 32691075)

Interactions in context:
- N,N'-monomethylenebis(pyridiniumaldoxime) inhibits the reaction [Paraoxon results in decreased activity of ACHE protein] (PMID 20971170)

Effects on cell and tissue processes:
- N,N'-monomethylenebis(pyridiniumaldoxime) results in decreased muscle contraction, in Diaphragm (PMID 32691075)
- N,N'-monomethylenebis(pyridiniumaldoxime) affects neuromuscular synaptic transmission, in Diaphragm (PMID 32691075)
- N,N'-monomethylenebis(pyridiniumaldoxime) results in decreased twitch skeletal muscle contraction, in Leg, Muscles (PMID 32691075)
